L-arginine degradation via ADI pathway in Azoarcus olearius

Class: Amino-acid degradation

Sub-pathway: carbamoyl phosphate from L-arginine
Step 2 of 2: Ornithine carbamoyltransferase, gene arcB (azo2187), UniProt A1K7J9, EC 2.1.3.3
  carbamoyl phosphate + L-ornithine = L-citrulline + phosphate + H(+) [RHEA:19513]
  Location: Cytoplasm
  Function: Reversibly catalyzes the transfer of the carbamoyl group from carbamoyl phosphate (CP) to the N(epsilon) atom of ornithine (ORN) to produce L-citrulline.
  Evidence for the pathway: by sequence model
